Neuronal molecular pathways indicate glutamate and dopamine receptor signaling, in a representation of 45-day cerebral organoid proteomes
Human Cerebral Organoids and Fetal Brain Tissue Share Proteomic Similarities. Juliana Minardi Nascimento, et al. Front Cell Dev Biol. 2019;7:303. PMC6893972, F7

Neuronal molecular pathways indicate glutamate and dopamine receptor signaling, in a representation of 45-day cerebral organoid proteomes. Pathway interactions of (A) dopamine and (B) glutamate receptor signaling were analyzed from the proteome dataset using the KEGG database (http://www.kegg.jp/). Proteins found in proteomic analyses are colored in green, while gray proteins were not found in the dataset.

Candidate Homo sapiens genes, from OCR of the figure and alias matching: COMT, TH, CA10, PSD, GLS
